Regulated entity: LONRF1
Type: protein
Organism: Homo sapiens
Identifier: Q17RB8
Protein name: LON peptidase N-terminal domain and RING finger protein 1

Curated causal relations that act on it:
Ub:E2 (complex: E2 conjugating enzyme, Ubiquitin) up-regulates the activity of LONRF1 by ubiquitination.
  Evidence (PMID 34199813; Homo sapiens): The ubiquitination process is mediated sequentially by three classes of enzymes consisting of a Ub-activating enzyme E1, a Ub-conjugating enzyme E2, and a Ub ligase E3. Ub is first activated by E1 in an adenosine 5′-triphosphate (ATP)-dependent manner t